Importance of TGFB in Cancer and Nematode Infection and Their Interaction—Opinion
Importance of TGFβ in Cancer and Nematode Infection and Their Interaction—Opinion. Marta Maruszewska-Cheruiyot, et al. Biomolecules. 2022 Nov;12(11):1572. PMC9687433, F2

Hp-TGM1 functions similarly to mammalian TGFβ despite lack of homologies between proteins. Hp-TGM1 binds to mammalian TGFβ I and II type receptors; induces Smad 2/3 phosphorylation with lack in Akt and p38 signal pathway activation in murine splenocytes; induces generation of mice and human Foxp3+ Treg cells; increases Foxp3 and CD39 expression in induced Treg same as mammalian TGFβ.

Text mining of the figure suggests these Homo sapiens genes: AIMP2, FOXP3, ENTPD1, SMAD1, SMAD4, SMAD5, SMAD6, SMAD7, SMAD9, SMAD2, SMAD3, AKT1, AKT2, AKT3, CRK, MAPK14, MAPK1, GRAP2, AHSA1, POLDIP2, MAPK11, MAPK12, MAPK13, TGFB1, TGFB2, TGFB3
